CEP89: pathway-derived functional interactions
Reactome functional interaction network. Organism: Homo sapiens.

CEP89 acts on [catalysis] RAB8A.
CEP89 is acted on by [activation] SEPTIN2.
CEP89 is acted on by [expression control] E2F4.
CEP89 is functionally linked, without direction, to [same complex, shared input] ACTR1A, AHI1, AKAP9, ALMS1, B9D1, B9D2, C2CD3, CC2D2A, CCP110, CDK1, CDK5RAP2, CEP131, CEP135, CEP152, CEP162, CEP164, CEP192, CEP250, CEP290, CEP41, CEP43, CEP57, CEP63, CEP70, CEP72, CEP76, CEP78, CEP83, CEP97, CETN2, CKAP5, CLASP1, CNTRL, CPAP, CSNK1D, CSNK1E, DCTN1, DCTN2, DCTN3, DYNC1H1, DYNC1I2, DYNLL1, FBF1, HAUS1, HAUS2, HAUS3, HAUS4, HAUS5, HAUS6, HAUS7, HAUS8, HSP90AA1, IQCB1, KIF24, MAPRE1, MARK4, MKS1, NDE1, NEDD1, NEK2, NINL, NPHP1, NPHP4, ODF2, OFD1, PAFAH1B1, PCM1, PCNT, PLK1, PLK4, PPP2R1A, PRKACA, PRKAR2B, RAB11A, RAB3IP, RPGRIP1L, SCLT1, SDCCAG8, SFI1, SSNA1, TCTN1, TCTN2, TCTN3, TMEM216, TMEM67, TTBK2, TUBA1A, TUBA4A, TUBB, TUBB4A, TUBB4B, TUBG1, YWHAE, YWHAG.